methyl salicylate
Mus musculus, Comparative Toxicogenomics Database, MeSH C033069

Methyl salicylate affects the expression of mRNA:
- Acod1, Ccnb1, Cd5l, Cdk1, Il4, Itgav, Lgals7, Mcpt8, Mki67, Thbs4, Timd2 (PMID 22302311)

Methyl salicylate results in decreased expression of protein:
- Cxcl2 (PMID 23178550)
- Il17a (PMID 28826779)

Methyl salicylate results in increased expression of protein:
- Cxcl2, Il1a (PMID 23178550)

Methyl salicylate results in increased secretion of protein:
- Il6 (PMID 22245253)

Effects on cell and tissue processes:
- [aristolochic acid I affects carboxylic acid metabolic process] which results in increased abundance of methyl salicylate, in Serum (PMID 39098565)
- methyl salicylate results in increased leukocyte migration involved in inflammatory response, in Ear Auricle, Dermis (PMID 28826779)
- methyl salicylate results in increased positive regulation of neutrophil extravasation, in Ear Auricle, Epidermis (PMID 28826779)
- methyl salicylate results in increased skin epidermis development, in Ear Auricle, Epidermis (PMID 28826779)
